SEED subsystem: Fe-S cluster assembly

Fe-S cluster assembly

Iron-sulfur (Fe-S) proteins are present in all living organisms and play important roles in electron transport and metalloenzyme catalysis [1]. Although Fe-S clusters can be assembled into proteins in vitro from Fe2+ and S2, it is clear that in vivo, this process mus tbe facilitated by protein factors to avoid accumulation of Fe2+ and S2 to toxic levels. The complex, multi-step process involved in the biosynthesis of Fe-S clusters is only now being clarified, and early work has identified three distinct systems termed NIF (nitrogen fixation), ISC (iron-sulfur cluster), and SUF (sulfur mobilization). NifS-NifU are required for the assembly of Fe-S clusters of the nitrogenase proteins in Azotobacter vinelandii [2]. NifS is a pyridoxal phosphate-dependent cysteine desulfurase that initiates Fe-S cluster formation by eliminating elemental sulfur from cysteine and transferring it to NifU, which serves as a scaffold for the assembly of Fe-S clusters prior to their delivery to apo–Fe-S protein targets. In contrast to the NIF machinery that specifically deals with the maturation of nitrogenase, the ISC proteins are involved in the general biosynthesis pathway for numerous Fe-S proteins [3]. In several bacteria, the genes encoding these Fe-S assembly proteins (IscS, IscU, IscA, Hsc66, Hsc20, and ferredoxin) are organized in a cluster, iscSUA-hscBA-fdx. Mutation of these genes in Escherichia coli decreases the activity of many Fe-S proteins, whereas overexpression of the operon leads to increased production of Fe-S proteins [4].
A third system (SUF) encoded by the sufABCDSE operon represents a minor pathway for the assembly of Fe-S clusters [5]. In an E. coli mutant from which the entire isc operon was deleted, the activity of Fe-S proteins was only 2–10% that in wild-type cells. The residual activity may arise from the contribution of the SUF system, since overexpression of the suf operon restores the growth phenotype and activity of Fe-S proteins in mutant cells lacking the ISC machinery. Disruption of the suf operon does not cause any major defects, whereas the loss of both the ISC and SUF systems leads to synthetic lethality.
Several similarities have been found among the NIF, ISC, and SUF systems. IscS and SufS are structurally similar to NifS, and all three function as a cysteine desulfurase [6]. IscU is homologous to the N-terminal domain of NifU and contains three conserved cysteine residues that are essential for its function as a scaffold for intermediate Fe-S clusters [7]. SufA and IscA are members of the HesB protein family that binds iron and [2Fe-2S] clusters, and mediates iron delivery for assembly of Fe-S clusters in IscU [8]. The ISC machinery contains three additional components, two essential chaperones HscB and HscA, and nonessential [2Fe-2S]ferredoxin Fdx. The biochemical properties of the SUF-specific components are less well understood. SufE interacts with SufS and stimulates its cysteine desulfurase activity [9]. The SufB, SufC and SufD proteins associate in a stable complex, and SufC has been shown to possess ATPase activity in this context [10].
Mutational analysis has demonstrated that the ISC system predominantly functions in the biosynthesis of Fe-S proteins, whereas the SUF system contributes only modestly [11]. The expression of the suf operon is controlled by OxyR and Fur, suggesting a stress response function for the SUF machinery under conditions of oxidative stress (when FeS clusters are damaged) and iron limitation [12].
Recent functional replacement study of E.coli isc-suf double mutant showed that nifSU-like genes cloned from Helicobacter pylori are functionally exchangeable with the isc and suf operons under anaerobic conditions [13]. Thus, at least some NIF-like systems participates in the maturation of a wide variety of Fe-S proteins. However, the NIF system was only found in a limited number of bacterial species, most of which are anaerobes.

Additional Functional Roles:
#IscR: Iron-sulfur cluster regulator is encoded by an ORF located immediately upstream of the isc operon coding for the Escherichia coli Fe-S cluster assembly proteins. IscR belongs to COG1959, which is also contains the nitrite-sensitive repressor NsrR from Nitrosomonas and its orthologs from other proteobacteria (D.R., unpublished observation).
IscR functions as a repressor of the iscRSUA operon. Analysis of IscR by electron paramagnetic resonance showed that the anaerobically isolated protein contains a [2Fe-2S](1+) cluster. The Fe-S cluster appears to be important for IscR function, because repression of iscR expression is significantly reduced in strains containing null mutations of the Fe-S cluster assembly genes iscS or hscA. It suggests that this protein may be part of a novel autoregulatory mechanism that senses the Fe-S cluster assembly status of cells.
#HscA and HscB: Hsc66 and Hsc20 comprise a specialized chaperone system important for the assembly of iron-sulfur clusters in Escherchia coli. Only a single substrate, the Fe/S template protein IscU, has been identified for the Hsc66/Hsc20 system, but the mechanism by which Hsc66 selectively binds IscU is unknown . HscA is similar to the heat shock protein 70 DnaK.
#Fdx: The ferredoxin Fdx could function as an intermediate site for Fe-S cluster assembly
#SufC: is an atypical cytoplasmic ABC-ATPase, which forms a complex with SufB and SufD;
#SufE: forms a complex with SufS and the binding of SufE to SufS is responsible for a 50-fold stimulation of the cysteine desulfurase activity of SufS.

References
1. Beinert, H., Holm, R.H., and Münck, E. (1997) Iron-sulfur clusters: nature’s modular, multipurpose structures. Science 277, 653–659.
2. Frazzon, J. and Dean, D.R. (2003) Formation of iron-sulfur clusters in bacteria: an emerging field in bioinorganic chemistry. Curr. Opin. Chem. Biol. 7, 166–173.
3. Zheng, L., Cash, V.L., Flint, D.H., and Dean, D.R. (1998) Assembly of iron-sulfur clusters: identification of an iscSUA-hscBA-fdx gene cluster from Azotobacter vinelandii. J. Biol. Chem. 273, 13264–13272.
4. Tokumoto, U. and Takahashi, Y. (2001) Genetic analysis of the isc operon in Escherichia coli involved in the biogenesis of cellular iron-sulfur proteins. J. Biochem. 130, 63–71.
5. Takahashi, Y. and Tokumoto, U. (2002) A third bacterial system for the assembly of iron-sulfur clusters with homologs in archaea and plastids. J. Biol. Chem. 277, 28380–28383.
6. Mihara, H. and Esaki, N. (2002) Bacterial cysteine desulfurases: their function and mechanisms. Appl. Microbiol. Biotechnol. 60, 12–23.
7. Urbina, H.D., Silberg, J.J., Hoff, K.G., and Vickery, L.E. (2001) Transfer of sulfur from IscS to IscU during Fe/S cluster assembly. J. Biol. Chem. 276, 44521–44526.
8. Krebs, C., Agar, J.N., Smith, A.D., Frazzon, J., Dean, D.R., Huynh, B.H., and Johnson, M.K. (2001) IscA, an alternate scaffold for Fe-S cluster biosynthesis. Biochemistry 40, 14069–14080.
9. Outten, F.W., Wood, M.J., Muñoz, F.M., and Storz, G. (2003) The SufE protein and the SufBCD complex enhance SufS cysteine desulfurase activity as part of a sulfur transfer pathway for Fe-S cluster assembly in Escherichia coli. J. Biol. Chem. 278, 45713–45719.
10. Rangachari, K., Davis, C.T., Eccleston, J.F., Hirst, E.M., Saldanha, J.W., Strath, M., and Wilson, R.J. (2002) SufC hydrolyzes ATP and interacts with SufB from Thermotoga maritima. FEBS Lett. 514, 225–228.
11. Zheng, M., Wang, X., Templeton, L.J., Smulski, D.R., LaRossa, R.A., and Storz, G. (2001) DNA microarray-mediated transcriptional profiling of the Escherichia coli response to hydrogen peroxide. J. Bacteriol. 183, 4562–4570.
12. McHugh, J.P., Rodríguez-Quinoñes, F., Abdul-Tehrani, H., Svistunenko, D.A., Poole, R.K., Cooper, C.E., and Andrews, S.C. (2003) Global iron-dependent gene regulation in Escherichia coli. A new mechanism for iron homeostasis. J. Biol. Chem. 278, 29478–29486
13. Tokumoto U, Kitamura S, Fukuyama K, Takahashi Y. (2004) Interchangeability and distinct properties of bacterial Fe-S cluster assembly systems: functional replacement of the isc and suf operons in Escherichia coli with the nifSU-like operon from Helicobacter pylori. J Biochem (Tokyo) 136: 199-209.

Literature:
Iron-sulfur clusters: nature's modular, multipurpose structures. Beinert H Science (New York, N.Y.) 1997 Aug 1, PMID 9235882
Methanosarcina acetivorans contains a functional ISC system for iron-sulfur cluster biogenesis. Deere TM BMC microbiology 2020 Oct 23, PMID 33096982
The SufBCD protein complex is the scaffold for iron-sulfur cluster assembly in Thermus thermophiles HB8. Tian T Biochemical and biophysical research communications 2014 Jan 10, PMID 24333431